Organism: Homo sapiens
Source: HGNC, mainclass

Members (4):
- CACNB1, CACNB2, CACNB3, CACNB4

Category: Calcium voltage-gated channel auxiliary beta subunits